Benzo(a)pyrene (part 4 of 18)
Mus musculus, Comparative Toxicogenomics Database, MeSH D001564

Benzo(a)pyrene results in increased activity of protein:
- Ada, Ggt1, Nt5e (PMID 18057710)
- Cryz, Cyp1a1, Gsta2 (PMID 15297030)
- Gstm1, Gstm2, Gstm6 (PMID 30938511)
- Il1b, Il6, Tnf (PMID 31702096)
- Nfkb1, Pparg, Rela (PMID 27329536)
- Acp5, Ctsk (PMID 35777681)
- Ahr (PMID 12371477)
- Casp3 (PMID 19041363)
- Casp7 (PMID 19874837)
- Casp9 (PMID 27208085)
- Cyp1a2 (PMID 15863256)
- Gpt (PMID 33393179)
- Mpo (PMID 31004597)
- Nfe2l2 (PMID 30114225)
- Nqo1 (PMID 15337587)
- Tyr (PMID 34856342)
- Xdh (PMID 28032951)

Benzo(a)pyrene results in increased methylation of 5' UTR:
- Akap7, Cacng8, Fbxl21, Ifng, Invs, Klhdc3, Lrfn2, Msantd1, Mtres1, Nudt5, Otub2, Pnlip, Rab11fip2, Rasd2, Rhog, Slfn14, Stk32c (PMID 27901495)

Benzo(a)pyrene affects the expression of protein:
- Ifng, Il10, Il2, Il4, Ldlr (PMID 30664314)
- Ahr, Casp3, Cyp1a1, Tnf (PMID 35567930)
- Mlkl, Ripk1, Ripk3 (PMID 35777681)
- App (PMID 37364758)
- Sp1 (PMID 21987461)

Benzo(a)pyrene results in increased phosphorylation of protein:
- Mapk1, Mapk3, Mapk8, Mapk9 (PMID 18321868)
- Akt1, Akt2 (PMID 36193556)
- Creb1 (PMID 35920545)
- Eif2s1 (PMID 30385349)
- H2ax (PMID 19770486)
- Jun (PMID 12213569)
- Rela (PMID 35567930)
- Stat3 (PMID 31748929)
- Trp53 (PMID 19041363)

Benzo(a)pyrene results in decreased activity of protein:
- Casp3, Casp9 (PMID 28681665)
- Cat, Gsr (PMID 18057710)
- Gpx1, Sod1 (PMID 36193556)
- Cryz (PMID 29019276)
- Cs (PMID 29145655)
- Cyp1a1 (PMID 15621696)
- Gsta4 (PMID 30938511)
- H6pd (PMID 18338764)
- Nqo1 (PMID 19449198)
- Stat5b (PMID 30114225)

Benzo(a)pyrene results in increased expression of:
- Ccl3, Csf1, Cxcl12, Il1b, Tnf (PMID 32553695)
- Cyp1a1, Il33, Tslp (PMID 27869817)
- Mir122, Mir129, Mir1941 (PMID 29145655)
- Ahr (PMID 26215100)

Benzo(a)pyrene affects the methylation of exon:
- Cacna1c, Chd2, Dock8, Dscam, Hydin, Pcnt (PMID 27901495)

Benzo(a)pyrene affects the localization of protein:
- Flot1, Gja1 (PMID 19874837)
- Ahr (PMID 10953044)
- Trex1 (PMID 20511593)
- Trp53 (PMID 17240030)

Benzo(a)pyrene results in decreased expression of:
- Cat, Gsr, Ogdh (PMID 18023135)

Benzo(a)pyrene results in increased mutagenesis of gene:
- Hprt1 (PMID 23652152)
- Kras (PMID 19658153)
- Piga (PMID 24105957)

Benzo(a)pyrene results in increased degradation of protein:
- Ahr (PMID 18179178)
- Mapkapk2 (PMID 35427736)

Benzo(a)pyrene results in increased cleavage of protein:
- Casp3 (PMID 32061149)
- Parp1 (PMID 19041363)

Benzo(a)pyrene metabolite results in increased expression of protein modified form:
- H2ax, Trp53 (PMID 32553695)

Benzo(a)pyrene affects the folding of protein:
- Ahr (PMID 12527811)

Benzo(a)pyrene binds to protein:
- Ahr (PMID 15297030)

Benzo(a)pyrene results in increased methylation of gene:
- Bcl2l11 (PMID 28476633)

Benzo(a)pyrene results in decreased expression of mRNA alternative form:
- Bdnf (PMID 34979192)

Benzo(a)pyrene results in increased methylation of promoter alternative form:
- Bdnf (PMID 34979192)

Benzo(a)pyrene results in decreased expression of protein modified form:
- Casp3 (PMID 20206614)

Benzo(a)pyrene results in increased secretion of protein:
- Il18 (PMID 35777681)

Benzo(a)pyrene results in decreased phosphorylation of protein:
- Stat3 (PMID 39111554)

Benzo(a)pyrene results in decreased acetylation of protein:
- Trp53 (PMID 28681665)

Benzo(a)pyrene affects the splicing of mRNA:
- Wt1 (PMID 21803694)

Interactions in context:
- Benzo(a)pyrene promotes the reaction [AHR protein binds to A4GALT promoter] (PMID 19654925)
- [Benzo(a)pyrene co-treated with benz(a)anthracene co-treated with benzo(b)fluoranthene co-treated with chrysene] results in increased expression of AAAS mRNA (PMID 27858113)
- AHR protein affects the reaction [Benzo(a)pyrene affects the expression of AACS mRNA] (PMID 22228805)
- AHR protein inhibits the reaction [Benzo(a)pyrene results in decreased expression of AARSD1 mRNA] (PMID 15034205)
- Benzo(a)pyrene promotes the reaction [AHR protein binds to ABCA14 promoter] (PMID 19654925)
- AHR protein affects the reaction [Benzo(a)pyrene affects the expression of ABCA2 mRNA] (PMID 22228805)
- AHR protein affects the reaction [Benzo(a)pyrene results in increased expression of ABCB6 mRNA] (PMID 22761424)
- AHR protein affects the reaction [Benzo(a)pyrene affects the expression of ABCB8 mRNA] (PMID 22228805)
- Benzo(a)pyrene promotes the reaction [AHR protein binds to ABCB9 promoter] (PMID 19654925)
- ABCC2 protein results in increased transport of Benzo(a)pyrene (PMID 25451572)
- ABCC2 protein results in increased transport of Benzo(a)pyrene metabolite (PMID 25451572)
- [Benzo(a)pyrene co-treated with Dextran Sulfate] results in increased expression of ABCC4 mRNA (PMID 26271895)
- [Benzo(a)pyrene co-treated with benz(a)anthracene co-treated with benzo(b)fluoranthene co-treated with chrysene] results in decreased expression of ABCC5 mRNA (PMID 27858113)
- Benzo(a)pyrene promotes the reaction [AHR protein binds to ABCC8 promoter] (PMID 19654925)
- AHR protein inhibits the reaction [Benzo(a)pyrene results in increased expression of ABCE1 mRNA] (PMID 15034205)
- ABCG2 protein results in increased transport of Benzo(a)pyrene (PMID 25451572)
- ABCG2 protein results in increased transport of Benzo(a)pyrene metabolite (PMID 25451572)
- Benzo(a)pyrene promotes the reaction [AHR protein binds to ABHD15 promoter] (PMID 19654925)
- Benzo(a)pyrene promotes the reaction [AHR protein binds to ABHD4 promoter] (PMID 19654925)
- Benzo(a)pyrene promotes the reaction [AHR protein binds to ABHD8 promoter] (PMID 19654925)
- [Benzo(a)pyrene co-treated with benz(a)anthracene co-treated with benzo(b)fluoranthene co-treated with chrysene] results in decreased expression of ABI3BP mRNA (PMID 27858113)
- [Benzo(a)pyrene co-treated with benz(a)anthracene co-treated with benzo(b)fluoranthene co-treated with chrysene] results in increased expression of ABLIM1 mRNA (PMID 27858113)
- AHR protein affects the reaction [Benzo(a)pyrene affects the expression of ABLIM2 mRNA] (PMID 22228805)
- Benzo(a)pyrene promotes the reaction [AHR protein binds to ABLIM2 promoter] (PMID 19654925)
- [Benzo(a)pyrene co-treated with benz(a)anthracene co-treated with benzo(b)fluoranthene co-treated with chrysene] results in decreased expression of ABRAXAS2 mRNA (PMID 27858113)
- AHR protein affects the reaction [Benzo(a)pyrene affects the expression of ACAA2 mRNA] (PMID 22228805)
- AHR protein affects the reaction [Benzo(a)pyrene affects the expression of ACAD9 mRNA] (PMID 22228805)
- AHR protein affects the reaction [Benzo(a)pyrene affects the expression of ACADL mRNA] (PMID 22228805)
- AHR protein inhibits the reaction [Benzo(a)pyrene results in increased expression of ACADSB mRNA] (PMID 15034205)
- Benzo(a)pyrene promotes the reaction [AHR protein binds to ACADSB promoter] (PMID 19654925)
- AHR protein affects the reaction [Benzo(a)pyrene affects the expression of ACADVL mRNA] (PMID 22228805)
- Benzo(a)pyrene promotes the reaction [AHR protein binds to ACBD4 promoter] (PMID 19654925)
- Benzo(a)pyrene promotes the reaction [AHR protein binds to ACD promoter] (PMID 19654925)
- [Benzo(a)pyrene co-treated with benz(a)anthracene co-treated with benzo(b)fluoranthene co-treated with chrysene] results in decreased expression of ACIN1 mRNA (PMID 27858113)
- Benzo(a)pyrene promotes the reaction [AHR protein binds to ACIN1 promoter] (PMID 19654925)
- [Potassium Dichromate co-treated with potassium chromate(VI)] inhibits the reaction [Benzo(a)pyrene results in increased expression of ACIN1 mRNA] (PMID 14625279)
- Benzo(a)pyrene promotes the reaction [AHR protein binds to ACKR1 promoter] (PMID 19654925)
- AHR protein affects the reaction [Benzo(a)pyrene affects the expression of ACLY mRNA] (PMID 22228805)
- [Benzo(a)pyrene co-treated with benz(a)anthracene co-treated with benzo(b)fluoranthene co-treated with chrysene] results in decreased expression of ACOT1 mRNA (PMID 27858113)
- AHR protein affects the reaction [Benzo(a)pyrene affects the expression of ACOT11 mRNA] (PMID 22228805)
- Benzo(a)pyrene promotes the reaction [AHR protein binds to ACOT6 promoter] (PMID 19654925)
- [Benzo(a)pyrene co-treated with benz(a)anthracene co-treated with benzo(b)fluoranthene co-treated with chrysene] results in decreased expression of ACOXL mRNA (PMID 27858113)
- Benzo(a)pyrene promotes the reaction [AHR protein binds to ACP1 promoter] (PMID 19654925)
- AHR protein affects the reaction [Benzo(a)pyrene affects the expression of ACSF3 mRNA] (PMID 22228805)
- Benzo(a)pyrene promotes the reaction [AHR protein binds to ACSM2 promoter] (PMID 19654925)
- [2-methyl-2H-pyrazole-3-carboxylic acid (2-methyl-4-o-tolylazophenyl)amide co-treated with Benzo(a)pyrene] results in increased expression of ACTA2 protein (PMID 33429317)
- 4-(5-benzo(1,3)dioxol-5-yl-4-pyridin-2-yl-1H-imidazol-2-yl)benzamide inhibits the reaction [Benzo(a)pyrene results in increased expression of ACTA2 mRNA] (PMID 33429317)
- 4-(5-benzo(1,3)dioxol-5-yl-4-pyridin-2-yl-1H-imidazol-2-yl)benzamide inhibits the reaction [Benzo(a)pyrene results in increased expression of ACTA2 protein] (PMID 33429317)
- AHR protein affects the reaction [Benzo(a)pyrene affects the expression of ACTR3B mRNA] (PMID 22228805)
- Benzo(a)pyrene promotes the reaction [AHR protein binds to ACY3 promoter] (PMID 19654925)
- Quercetin inhibits the reaction [Benzo(a)pyrene results in increased activity of ADA protein] (PMID 18057710)
- thymoquinone inhibits the reaction [Benzo(a)pyrene results in increased activity of ADA protein] (PMID 36193556)
- [arsenite co-treated with Benzo(a)pyrene] results in decreased expression of ADAM12 mRNA (PMID 15894712)
- Benzo(a)pyrene promotes the reaction [AHR protein binds to ADAM1A promoter] (PMID 19654925)
- AHR protein affects the reaction [Benzo(a)pyrene affects the expression of ADAM33 mRNA] (PMID 22228805)
- [Benzo(a)pyrene co-treated with benz(a)anthracene co-treated with benzo(b)fluoranthene co-treated with chrysene] results in decreased expression of ADAMTS14 mRNA (PMID 27858113)
- [arsenite co-treated with Benzo(a)pyrene] results in decreased expression of ADAMTS16 mRNA (PMID 15894712)
- AHR protein affects the reaction [Benzo(a)pyrene affects the expression of ADAMTSL5 mRNA] (PMID 22228805)
- Benzo(a)pyrene promotes the reaction [AHR protein binds to ADAP2 promoter] (PMID 19654925)
- Benzo(a)pyrene promotes the reaction [AHR protein binds to ADCY1 promoter] (PMID 19654925)
- Benzo(a)pyrene promotes the reaction [AHR protein binds to ADCY3 promoter] (PMID 19654925)
- Benzo(a)pyrene promotes the reaction [AHR protein binds to ADCY7 promoter] (PMID 19654925)
- AHR protein affects the reaction [Benzo(a)pyrene affects the expression of ADCYAP1R1 mRNA] (PMID 22228805)
- AHR protein affects the reaction [Benzo(a)pyrene affects the expression of ADD3 mRNA] (PMID 22228805)
- [Benzo(a)pyrene co-treated with benz(a)anthracene co-treated with benzo(b)fluoranthene co-treated with chrysene] results in increased expression of ADD3 mRNA (PMID 27858113)
- AHR protein affects the reaction [Benzo(a)pyrene affects the expression of ADGRE1 mRNA] (PMID 22228805)
- [Benzo(a)pyrene co-treated with benz(a)anthracene co-treated with benzo(b)fluoranthene co-treated with chrysene] results in increased expression of ADGRL4 mRNA (PMID 27858113)
- [Benzo(a)pyrene results in increased activity of AHR protein] which results in increased expression of ADH7 mRNA (PMID 32553695)
- AHR protein affects the reaction [Benzo(a)pyrene affects the expression of ADHFE1 mRNA] (PMID 22228805)
- [Benzo(a)pyrene co-treated with benz(a)anthracene co-treated with benzo(b)fluoranthene co-treated with chrysene] results in decreased expression of ADM mRNA (PMID 27858113)
- AHR protein affects the reaction [Benzo(a)pyrene affects the expression of ADORA1 mRNA] (PMID 22228805)
- Benzo(a)pyrene promotes the reaction [AHR protein binds to ADORA2A promoter] (PMID 19654925)
- Benzo(a)pyrene promotes the reaction [AHR protein binds to ADORA3 promoter] (PMID 19654925)
- Benzo(a)pyrene promotes the reaction [AHR protein binds to ADRA2A promoter] (PMID 19654925)
- [Benzo(a)pyrene co-treated with Dextran Sulfate] results in increased expression of ADRB2 mRNA (PMID 26271895)
- AHR protein affects the reaction [Benzo(a)pyrene affects the expression of ADRB3 mRNA] (PMID 22228805)
- [Benzo(a)pyrene co-treated with benz(a)anthracene co-treated with benzo(b)fluoranthene co-treated with chrysene] results in increased expression of AEN mRNA (PMID 27858113)
- Benzo(a)pyrene promotes the reaction [AHR protein binds to AFAP1 promoter] (PMID 19654925)
- AHR protein affects the reaction [Benzo(a)pyrene affects the expression of AFG1L mRNA] (PMID 22228805)
- [Benzo(a)pyrene co-treated with benz(a)anthracene co-treated with benzo(b)fluoranthene co-treated with chrysene] results in decreased expression of AGBL2 mRNA (PMID 27858113)
- [Benzo(a)pyrene co-treated with benz(a)anthracene co-treated with benzo(b)fluoranthene co-treated with chrysene] results in decreased expression of AGO2 mRNA (PMID 27858113)
- AHR protein affects the reaction [Benzo(a)pyrene affects the expression of AGO3 mRNA] (PMID 22228805)
- AHR protein affects the reaction [Benzo(a)pyrene affects the expression of AGO4 mRNA] (PMID 22228805)
- Benzo(a)pyrene promotes the reaction [AHR protein binds to AGPAT3 promoter] (PMID 19654925)
- Benzo(a)pyrene promotes the reaction [AHR protein binds to AGT promoter] (PMID 19654925)
- [Benzo(a)pyrene co-treated with benz(a)anthracene co-treated with benzo(b)fluoranthene co-treated with chrysene] results in decreased expression of AHCYL2 mRNA (PMID 27858113)
- [Benzo(a)pyrene co-treated with benz(a)anthracene co-treated with benzo(b)fluoranthene co-treated with chrysene] results in decreased expression of AHNAK mRNA (PMID 27858113)
- [2-methyl-2H-pyrazole-3-carboxylic acid (2-methyl-4-o-tolylazophenyl)amide co-treated with Benzo(a)pyrene] results in decreased expression of AHR protein (PMID 25178717)
- 2-methyl-2H-pyrazole-3-carboxylic acid (2-methyl-4-o-tolylazophenyl)amide inhibits the reaction [Benzo(a)pyrene affects the localization of AHR protein] (PMID 33429317)
- AHR affects the reaction [Benzo(a)pyrene affects the splicing of WT1 mRNA] (PMID 21803694)
- AHR affects the reaction [Benzo(a)pyrene results in increased expression of CDKN1A mRNA] (PMID 21995607)
- AHR affects the reaction [Benzo(a)pyrene results in increased expression of CDKN1B mRNA] (PMID 21995607)
- AHR affects the reaction [Benzo(a)pyrene results in increased expression of CYP2S1 mRNA] (PMID 21995607)
- AHR affects the reaction [Benzo(a)pyrene results in increased expression of KLF9 mRNA] (PMID 21995607)
- AHR affects the reaction [Benzo(a)pyrene results in increased expression of MPP2 mRNA] (PMID 21995607)
- AHR affects the reaction [Benzo(a)pyrene results in increased expression of NFE2L2 mRNA] (PMID 21995607)
- AHR affects the reaction [Benzo(a)pyrene results in increased expression of TIPARP mRNA] (PMID 21995607)
- AHR affects the reaction [Benzo(a)pyrene results in increased expression of TNFAIP2 mRNA] (PMID 21995607)
- AHR affects the susceptibility to Benzo(a)pyrene (PMID 12117779, 8571374)
- AHR gene mutant form inhibits the reaction [Benzo(a)pyrene results in increased expression of NR1I3 mRNA] (PMID 25949234)
- AHR gene polymorphism affects the susceptibility to Benzo(a)pyrene (PMID 22228805)
- AHR mRNA promotes the reaction [Benzo(a)pyrene results in increased expression of CYP1A1] (PMID 27869817)
- AHR mRNA promotes the reaction [Benzo(a)pyrene results in increased expression of IL33] (PMID 27869817)
- AHR mRNA promotes the reaction [Benzo(a)pyrene results in increased expression of TSLP] (PMID 27869817)
- AHR mutant form inhibits the reaction [Benzo(a)pyrene results in increased expression of NFE2L2 mRNA] (PMID 21569840)
- AHR mutant form inhibits the reaction [Benzo(a)pyrene results in increased expression of NQO1 mRNA] (PMID 21569840)
- AHR mutant form inhibits the reaction [CAT protein promotes the reaction [Benzo(a)pyrene results in increased expression of NFE2L2 mRNA]] (PMID 21569840)
- AHR mutant form inhibits the reaction [CAT protein promotes the reaction [Benzo(a)pyrene results in increased expression of NQO1 mRNA]] (PMID 21569840)
- AHR protein affects the activity of Benzo(a)pyrene (PMID 19216581)
- AHR protein affects the metabolism of and affects the uptake of Benzo(a)pyrene (PMID 19216581)
- AHR protein affects the metabolism of Benzo(a)pyrene (PMID 16256281)
- AHR protein affects the reaction [Benzo(a)pyrene affects the expression of AIF1 mRNA] (PMID 22228805)
- AHR protein affects the reaction [Benzo(a)pyrene affects the expression of AIFM1 mRNA] (PMID 22228805)
- AHR protein affects the reaction [Benzo(a)pyrene affects the expression of ALDH3B1 mRNA] (PMID 22228805)
- AHR protein affects the reaction [Benzo(a)pyrene affects the expression of ALG6 mRNA] (PMID 22228805)
- AHR protein affects the reaction [Benzo(a)pyrene affects the expression of ALOX5AP mRNA] (PMID 22228805)
- AHR protein affects the reaction [Benzo(a)pyrene affects the expression of AMPD2 mRNA] (PMID 22228805)
- AHR protein affects the reaction [Benzo(a)pyrene affects the expression of ANK2 mRNA] (PMID 22228805)
- AHR protein affects the reaction [Benzo(a)pyrene affects the expression of ANKRD37 mRNA] (PMID 22228805)
- AHR protein affects the reaction [Benzo(a)pyrene affects the expression of ANKRD40 mRNA] (PMID 22228805)
- AHR protein affects the reaction [Benzo(a)pyrene affects the expression of ANKS1 mRNA] (PMID 22228805)
- AHR protein affects the reaction [Benzo(a)pyrene affects the expression of ANTKMT mRNA] (PMID 22228805)
- AHR protein affects the reaction [Benzo(a)pyrene affects the expression of AOX3 mRNA] (PMID 22228805)
- AHR protein affects the reaction [Benzo(a)pyrene affects the expression of APEX1 mRNA] (PMID 22228805)
- AHR protein affects the reaction [Benzo(a)pyrene affects the expression of ARFRP1 mRNA] (PMID 22228805)
- AHR protein affects the reaction [Benzo(a)pyrene affects the expression of ARHGAP32 mRNA] (PMID 22228805)
- AHR protein affects the reaction [Benzo(a)pyrene affects the expression of ARHGDIB mRNA] (PMID 22228805)
- AHR protein affects the reaction [Benzo(a)pyrene affects the expression of ARTN mRNA] (PMID 22228805)
- AHR protein affects the reaction [Benzo(a)pyrene affects the expression of ASNS mRNA] (PMID 22228805)
- AHR protein affects the reaction [Benzo(a)pyrene affects the expression of ASPH mRNA] (PMID 22228805)
- AHR protein affects the reaction [Benzo(a)pyrene affects the expression of ATG9B mRNA] (PMID 22228805)
- AHR protein affects the reaction [Benzo(a)pyrene affects the expression of ATP5IF1 mRNA] (PMID 22228805)
- AHR protein affects the reaction [Benzo(a)pyrene affects the expression of ATXN2 mRNA] (PMID 22228805)
- AHR protein affects the reaction [Benzo(a)pyrene affects the expression of BCKDHB mRNA] (PMID 22228805)
- AHR protein affects the reaction [Benzo(a)pyrene affects the expression of BCORL1 mRNA] (PMID 22228805)
- AHR protein affects the reaction [Benzo(a)pyrene affects the expression of BFAR mRNA] (PMID 22228805)
- AHR protein affects the reaction [Benzo(a)pyrene affects the expression of BLCAP mRNA] (PMID 22228805)
- AHR protein affects the reaction [Benzo(a)pyrene affects the expression of BLVRA mRNA] (PMID 22228805)
- AHR protein affects the reaction [Benzo(a)pyrene affects the expression of BOLA3 mRNA] (PMID 22228805)
- AHR protein affects the reaction [Benzo(a)pyrene affects the expression of BTG3 mRNA] (PMID 22228805)
- AHR protein affects the reaction [Benzo(a)pyrene affects the expression of BTLA mRNA] (PMID 22228805)
- AHR protein affects the reaction [Benzo(a)pyrene affects the expression of C1QA mRNA] (PMID 22228805)
- AHR protein affects the reaction [Benzo(a)pyrene affects the expression of C1QB mRNA] (PMID 22228805)
- AHR protein affects the reaction [Benzo(a)pyrene affects the expression of C1QC mRNA] (PMID 22228805)
- AHR protein affects the reaction [Benzo(a)pyrene affects the expression of C1QTNF3 mRNA] (PMID 22228805)
- AHR protein affects the reaction [Benzo(a)pyrene affects the expression of C2 mRNA] (PMID 22228805)
- AHR protein affects the reaction [Benzo(a)pyrene affects the expression of CACNA1A mRNA] (PMID 22228805)
- AHR protein affects the reaction [Benzo(a)pyrene affects the expression of CALML4 mRNA] (PMID 22228805)
- AHR protein affects the reaction [Benzo(a)pyrene affects the expression of CALR3 mRNA] (PMID 22228805)
- AHR protein affects the reaction [Benzo(a)pyrene affects the expression of CALR4 mRNA] (PMID 22228805)
- AHR protein affects the reaction [Benzo(a)pyrene affects the expression of CARM1 mRNA] (PMID 22228805)
- AHR protein affects the reaction [Benzo(a)pyrene affects the expression of CASTOR2 mRNA] (PMID 22228805)
- AHR protein affects the reaction [Benzo(a)pyrene affects the expression of CCDC113 mRNA] (PMID 22228805)
- AHR protein affects the reaction [Benzo(a)pyrene affects the expression of CCDC82 mRNA] (PMID 22228805)
- AHR protein affects the reaction [Benzo(a)pyrene affects the expression of CCR5 mRNA] (PMID 22228805)
- AHR protein affects the reaction [Benzo(a)pyrene affects the expression of CD14 mRNA] (PMID 22228805)
- AHR protein affects the reaction [Benzo(a)pyrene affects the expression of CD163 mRNA] (PMID 22228805)
- AHR protein affects the reaction [Benzo(a)pyrene affects the expression of CD180 mRNA] (PMID 22228805)
- AHR protein affects the reaction [Benzo(a)pyrene affects the expression of CD209B mRNA] (PMID 22228805)
- AHR protein affects the reaction [Benzo(a)pyrene affects the expression of CD209D mRNA] (PMID 22228805)
- AHR protein affects the reaction [Benzo(a)pyrene affects the expression of CD34 mRNA] (PMID 22228805)
- AHR protein affects the reaction [Benzo(a)pyrene affects the expression of CD40 mRNA] (PMID 22228805)
- AHR protein affects the reaction [Benzo(a)pyrene affects the expression of CD52 mRNA] (PMID 22228805)
- AHR protein affects the reaction [Benzo(a)pyrene affects the expression of CD79B mRNA] (PMID 22228805)
- AHR protein affects the reaction [Benzo(a)pyrene affects the expression of CD84 mRNA] (PMID 22228805)
- AHR protein affects the reaction [Benzo(a)pyrene affects the expression of CD86 mRNA] (PMID 22228805)
- AHR protein affects the reaction [Benzo(a)pyrene affects the expression of CDH1 mRNA] (PMID 22228805)
- AHR protein affects the reaction [Benzo(a)pyrene affects the expression of CDK12 mRNA] (PMID 22228805)
- AHR protein affects the reaction [Benzo(a)pyrene affects the expression of CDS1 mRNA] (PMID 22228805)
- AHR protein affects the reaction [Benzo(a)pyrene affects the expression of CELA1 mRNA] (PMID 22228805)
- AHR protein affects the reaction [Benzo(a)pyrene affects the expression of CELSR2 mRNA] (PMID 22228805)
- AHR protein affects the reaction [Benzo(a)pyrene affects the expression of CENPM mRNA] (PMID 22228805)
- AHR protein affects the reaction [Benzo(a)pyrene affects the expression of CEP112 mRNA] (PMID 22228805)
- AHR protein affects the reaction [Benzo(a)pyrene affects the expression of CFAP65 mRNA] (PMID 22228805)
- AHR protein affects the reaction [Benzo(a)pyrene affects the expression of CFP mRNA] (PMID 22228805)
- AHR protein affects the reaction [Benzo(a)pyrene affects the expression of CHCHD6 mRNA] (PMID 22228805)
- AHR protein affects the reaction [Benzo(a)pyrene affects the expression of CIB2 mRNA] (PMID 22228805)
- AHR protein affects the reaction [Benzo(a)pyrene affects the expression of CIITA mRNA] (PMID 22228805)
- AHR protein affects the reaction [Benzo(a)pyrene affects the expression of CIMAP1C mRNA] (PMID 22228805)
- AHR protein affects the reaction [Benzo(a)pyrene affects the expression of CLDN10 mRNA] (PMID 22228805)
- AHR protein affects the reaction [Benzo(a)pyrene affects the expression of CLDN15 mRNA] (PMID 22228805)
- AHR protein affects the reaction [Benzo(a)pyrene affects the expression of CLEC10A mRNA] (PMID 22228805)
- AHR protein affects the reaction [Benzo(a)pyrene affects the expression of CLEC2E mRNA] (PMID 22228805)
- AHR protein affects the reaction [Benzo(a)pyrene affects the expression of CLEC4B1 mRNA] (PMID 22228805)
- AHR protein affects the reaction [Benzo(a)pyrene affects the expression of CLEC4N mRNA] (PMID 22228805)
- AHR protein affects the reaction [Benzo(a)pyrene affects the expression of CLIC1 mRNA] (PMID 22228805)
- AHR protein affects the reaction [Benzo(a)pyrene affects the expression of CLP1 mRNA] (PMID 22228805)
- AHR protein affects the reaction [Benzo(a)pyrene affects the expression of CMA1 mRNA] (PMID 22228805)
- AHR protein affects the reaction [Benzo(a)pyrene affects the expression of CMTM7 mRNA] (PMID 22228805)
- AHR protein affects the reaction [Benzo(a)pyrene affects the expression of CNGA1 mRNA] (PMID 22228805)
- AHR protein affects the reaction [Benzo(a)pyrene affects the expression of CNP mRNA] (PMID 22228805)
- AHR protein affects the reaction [Benzo(a)pyrene affects the expression of COL17A1 mRNA] (PMID 22228805)
- AHR protein affects the reaction [Benzo(a)pyrene affects the expression of COL4A1 mRNA] (PMID 22228805)
- AHR protein affects the reaction [Benzo(a)pyrene affects the expression of COLEC12 mRNA] (PMID 22228805)
- AHR protein affects the reaction [Benzo(a)pyrene affects the expression of COMMD1 mRNA] (PMID 22228805)
- AHR protein affects the reaction [Benzo(a)pyrene affects the expression of COPG1 mRNA] (PMID 22228805)
- AHR protein affects the reaction [Benzo(a)pyrene affects the expression of COQ5 mRNA] (PMID 22228805)
- AHR protein affects the reaction [Benzo(a)pyrene affects the expression of COQ8A mRNA] (PMID 22228805)
- AHR protein affects the reaction [Benzo(a)pyrene affects the expression of COX5B mRNA] (PMID 22228805)
- AHR protein affects the reaction [Benzo(a)pyrene affects the expression of COX8B mRNA] (PMID 22228805)
- AHR protein affects the reaction [Benzo(a)pyrene affects the expression of CREB5 mRNA] (PMID 22228805)
- AHR protein affects the reaction [Benzo(a)pyrene affects the expression of CRLS1 mRNA] (PMID 22228805)
- AHR protein affects the reaction [Benzo(a)pyrene affects the expression of CRYBG1 mRNA] (PMID 22228805)
- AHR protein affects the reaction [Benzo(a)pyrene affects the expression of CRYZ mRNA] (PMID 22228805)
- AHR protein affects the reaction [Benzo(a)pyrene affects the expression of CSAD mRNA] (PMID 22228805)
- AHR protein affects the reaction [Benzo(a)pyrene affects the expression of CSTB mRNA] (PMID 22228805)
- AHR protein affects the reaction [Benzo(a)pyrene affects the expression of CTSA mRNA] (PMID 22228805)
- AHR protein affects the reaction [Benzo(a)pyrene affects the expression of CTSO mRNA] (PMID 22228805)
- AHR protein affects the reaction [Benzo(a)pyrene affects the expression of CTSW mRNA] (PMID 22228805)
- AHR protein affects the reaction [Benzo(a)pyrene affects the expression of CXCL10 mRNA] (PMID 22228805)
- AHR protein affects the reaction [Benzo(a)pyrene affects the expression of CXCL9 mRNA] (PMID 22228805)
- AHR protein affects the reaction [Benzo(a)pyrene affects the expression of CYCS mRNA] (PMID 22228805)
- AHR protein affects the reaction [Benzo(a)pyrene affects the expression of CYP2B10 mRNA] (PMID 22228805)
- AHR protein affects the reaction [Benzo(a)pyrene affects the expression of CYP2S1 mRNA] (PMID 22228805)
- AHR protein affects the reaction [Benzo(a)pyrene affects the expression of CYP39A1 mRNA] (PMID 22228805)
- AHR protein affects the reaction [Benzo(a)pyrene affects the expression of CYP4F18 mRNA] (PMID 22228805)
- AHR protein affects the reaction [Benzo(a)pyrene affects the expression of DACT2 mRNA] (PMID 22228805)
- AHR protein affects the reaction [Benzo(a)pyrene affects the expression of DAG1 mRNA] (PMID 22228805)
- AHR protein affects the reaction [Benzo(a)pyrene affects the expression of DAPK2 mRNA] (PMID 22228805)
- AHR protein affects the reaction [Benzo(a)pyrene affects the expression of DAPP1 mRNA] (PMID 22228805)
- AHR protein affects the reaction [Benzo(a)pyrene affects the expression of DBT mRNA] (PMID 22228805)
- AHR protein affects the reaction [Benzo(a)pyrene affects the expression of DCUN1D3 mRNA] (PMID 22228805)
- AHR protein affects the reaction [Benzo(a)pyrene affects the expression of DDO mRNA] (PMID 22228805)
- AHR protein affects the reaction [Benzo(a)pyrene affects the expression of DDX19A mRNA] (PMID 22228805)
- AHR protein affects the reaction [Benzo(a)pyrene affects the expression of DENND1A mRNA] (PMID 22228805)
- AHR protein affects the reaction [Benzo(a)pyrene affects the expression of DENND5B mRNA] (PMID 22228805)
- AHR protein affects the reaction [Benzo(a)pyrene affects the expression of DEPTOR mRNA] (PMID 22228805)
- AHR protein affects the reaction [Benzo(a)pyrene affects the expression of DFFA mRNA] (PMID 22228805)
- AHR protein affects the reaction [Benzo(a)pyrene affects the expression of DGKQ mRNA] (PMID 22228805)
